Organism: Arabidopsis thaliana
Source: PlantGSEA

Genes (167):
AT4G23350, XTH15, AT5G14990, DIN9, SUS1, CAX7, AT5G18130, cPT6, MSL4, 5PTASE11, XTH33, AKR4C8, AT3G49270, AT3G56350, TRE1, AT5G08600, G18F, BRL3, MIOX2, CESA9, AT4G18580, AT3G53040, XYL4, AT3G25080, AT3G19230,
AT5G12060, AT2G32210, AT2G24580, MPL1, CK1, SYP124, ALDH7B4, ROT3, SUC5, TT12, AT1G71691, DREB19, AT1G64340, ASL1, PA2, AT1G17030, WRKY25, PPCK2, DUR, XTH18, TT16, NET2D, AT5G54560, AT5G46960, TPPG,
AT3G05440, AT4G22470, AT4G37250, AT5G61710, AT1G65240, AT2G41380, AT5G11360, AT3G24790, LBD22, AT2G32190, AT2G06090, SLAH1, AT1G73480, AT1G54450, AT5G60380, FAR7, GA2OX6, AT3G14520, TAT7, AT3G27330, AT5G09490, MYB107, LOX1, AT3G48180, OCT3,
BGLU17, NAC080, AT5G53320, AAE5, NF-YC6, SKS2, ISU3, DXPS1, AT3G25580, MSS1, AT1G29460, AT2G39540, FAF1, XTH11, AT3G53370, AT2G36950, AT2G03290, LCR26, AT5G43690, WIN1, ERD10, AT5G60610, AT1G23510, WRKY28, CAX3,
A/N-InvD, NRT1:2, AT1G74490, AT2G45290, SK6, AT5G02700, INT4, FUT2, NAC016, AT1G09510, UGT73B1, AT5G58660, AT2G03000, AT5G05640, AT5G42280, ARPN, AT5G02730, AT5G61120, AT3G05460, AT4G15610, GAD4, AT4G16190, AT3G22240, AT1G78780, AT3G24510,
PUM8, PPDK, CYP709B1, DREB2A, CESA10, AT2G14900, ABCA10, AT3G61930, AT4G35370, AT4G26350, RD20, AT5G43230, ChiC, ABCG1, SFH3, AHA10, SAG13, AT3G49770, ZAT6, AT5G54850, AT3G17150, PUP2, AT5G64110, AT2G17660, P1R1,
AT1G70680, CRC, ChlAKR, TOC75-I, ARI14, AT4G14930, AT4G28150, AT1G66060, AT1G20680, AT4G05590, PMT6, AT3G55640, GLY3, SBT4.12, INO, OFP4, AT4G32110

Set: WELLMER_CPPEL_AP1_OLIGONUCLEOTIDE_DN
Down-regulated carpel-expressed genes that were used to enhance the prediction of carpel-specific transcripts by ap1 in the predictions of array elements of the oligonucleotide array representing floral organ-expressed transcripts are summarized. (Table S12 PubmedID:15100403)
Collection: Literature
